6alpha,8beta-hydroxygermacra-1(10),4,11(13)-trien-12-oate (cpd38190) in ModelSEED biochemistry

formula C15H21O4, charge -1; SMILES C=C(C(=O)[O-])[C@H]1[C@H](O)/C=C(\C)CC/C=C(\C)C[C@H]1O; InChIKey QSQCRXKRLUTFEL-OURLZOILSA-M

Synonyms: 6alpha,8beta-dihydroxy germacrene A acid; 6alpha,8beta-dihydroxy-germacra-1(10),4,11(13)-trien-12-oate

MetaCyc CPD-21666; ChEBI 142466

Formed in:
- O2 + 8beta-hydroxy germacrene A acid + reduced [NADPH--hemoprotein reductase] <=> H2O + H+ + 6alpha,8beta-hydroxygermacra-1(10),4,11(13)-trien-12-oate + oxidized [NADPH--hemoprotein reductase] (rxn54392)
- O2 + Reduced flavin + 8beta-hydroxy germacrene A acid <=> H2O + H+ + Flavin + 6alpha,8beta-hydroxygermacra-1(10),4,11(13)-trien-12-oate (rxn57830)
Consumed in:
- H+ + 6alpha,8beta-hydroxygermacra-1(10),4,11(13)-trien-12-oate => H2O + Eupatolide (rxn54393)